The complement cascade
Complement activity and pharmacological inhibition in cardiovascular disease. Pierre Théroux, et al. Can J Cardiol. 2006 Feb;22(Suppl B):18B-24B. PMC2780838, F1

Schematic representation of the complement cascade. The various activation pathways are underlined and the heavy lines and arrows showed the progression in the cascade of activation. There are three activation pathways that converge to a common pathway to further progress into a terminal pathway. The names of the various inhibitors are in italics with dotted arrows pointing to their site of action. C4bBP C4b-binding protein; C1-INH C1-esterase inhibitor; CR1 Complement receptor 1; DAF Decay-accelerating factor; Factor P Properdin; HRF Homologous restriction factor; MASP Mannan-binding lectin (MBL)-associated serine protease; MCP Membrane cofactor protein; Protein S Vitronectin; SP-40 Clusterin

Text mining of the figure suggests these Homo sapiens genes: C4B, C4A, MASP1, C1S, C2, C3, C5, CR1, C6, C7, C9
